D-xylose degradation in Trichoderma reesei (Filamentous fungus) (Hypocrea jecorina)

Class: Carbohydrate metabolism

Member: NAD(P)H-dependent D-xylose reductase xyl1, gene xyl1, UniProt Q876L8, EC 1.1.1.430, 1.1.1.431
  an alditol + NAD(+) = an aldose + NADH + H(+) [RHEA:12785] PMID:17924946
  an alditol + NADP(+) = an aldose + NADPH + H(+) [RHEA:12789] PMID:17924946
  D-xylose + NADH + H(+) => xylitol + NAD(+) [RHEA:27441] PMID:17924946
  D-xylose + NADPH + H(+) => xylitol + NADP(+) [RHEA:27445] PMID:17924946
  Evidence for the pathway: experimental (PMID:17924946)
